Zinc finger protein with KRAB and SCAN domains 1 (gene ZKSCAN1, UniProt P17029, HMDBP10910, locus 7q22); also called Zinc finger protein 139, Zinc finger protein 36, Zinc finger protein KOX18

Organism: Homo sapiens
Location: Nucleus (Potential)
General function: Involved in nucleic acid binding
Specific function: May be involved in transcriptional regulation
Domains: KRAB; (PF01352), SCAN; (PF02023), zf-C2H2 (PF00096)

Associated metabolites
Zinc

Gene Ontology
Component: intracellular; cell part; nucleus; intracellular membrane-bounded organelle; membrane-bounded organelle; organelle
Function: cation binding; sequence-specific dna binding transcription factor activity; nucleic acid binding; zinc ion binding; transition metal ion binding; binding; metal ion binding; ion binding
Process: regulation of gene expression; regulation of transcription; regulation of transcription, dna-dependent; regulation of macromolecule metabolic process; regulation of metabolic process; regulation of biological process; biological regulation

References
PMID 15489334, PMID 18669648, PMID 19690332, PMID 18691976, PMID 19369195, PMID 17081983, PMID 17525332, PMID 17974005, PMID 12690205, PMID 19007248, PMID 12693554, PMID 2288909, PMID 7557990